Caption: Schematic summary of a signaling pathway underlying IR-induced cellular senescence of primary cultured articular chondrocytes. pERK, phospho-ERK; PD, PD98059; SB, SB202190; RES, resveratrol; NAM, nicotinamide.
Paper: Ionizing Radiation Induces Cellular Senescence of Articular Chondrocytes via Negative Regulation of SIRT1 by p38 Kinase. Eun-Hee Hong, et al. J Biol Chem. 2010 Jan 8;285(2):1283-1295. PMC2801256, F10
Pathway figure: Schematic summary of a signaling pathway underlying IR-induced cellular senescence of primary cultured articular chondrocytes
